Pathway figure: Functional network connections between HRneg/Tneg signature genes
Paper: A multigene predictor of metastatic outcome in early stage hormone receptor-negative and triple-negative breast cancer. Christina Yau, et al. Breast Cancer Res. 2010;12(5):R85-R85. PMC3096978, Figure 4
Text mining of the figure suggests these Homo sapiens genes: IFNG, TNF, CXCL13, RGS4, MAPK1, CCL3, IL10, CCR7, AKT1, SP1, MAPK11, HAPLN1, CLIC5, ACTA1, EXOC7, EEF1G, RPS28, STAT3, FN1

Caption: Functional network connections between HRneg/Tneg signature genes. (a) Pathway diagram linking HRneg/Tneg genes with common upstream regulators. (b) Pathway diagram linking HRneg/Tneg genes with common downstream effectors. (c) Pathway diagram linking HRneg/Tneg genes by their shortest path. (a-c) Genes associated with positive hazard ratios are red, and those associated with negative hazard ratios are green. Arrows with + denote upregulation, and those with ┴ denote inhibition. Solid lines signify direct gene-gene interactions, and broken lines represent relationships that may require secondary effectors not depicted in the network. HRneg, hormone receptor-negative; Tneg, triple-negative.
